APOH (apolipoprotein H (beta-2-glycoprotein I))
Signalling relations curated in SPIKE. Organism: Homo sapiens.

Interacts with: PRKRA (Y2H) [PMID 18624398]; KIR3DL1 (Y2H) [PMID 18624398]; LRP2 (IP) [PMID 16713569]; APOH [PMID 18822289]; APOH [PMID 18822289]; PTK2B (Y2H) [PMID 18624398]; GRB2 (Y2H) [PMID 18624398]